inosine monophosphate dehydrogenase 1
Class: enzyme
Family: Nucleoside synthesis and metabolism; Oxidoreductases
Genes: human IMPDH1; mouse Impdh1; rat Impdh1

Ligands:
Approved drug: mycophenolate mofetil (inhibitor, inhibition; human)
Approved drug: mycophenolic acid (inhibitor, inhibition; pIC50 7.7; human; PMID 1967654)
Approved drug: ribavirin (inhibitor, inhibition; pIC50 5.6-6.0; human; PMID 22555152)
Approved drug: thioguanine (inhibitor, inhibition; human; PMID 18609073, 14529546)